FOSB (FosB proto-oncogene, AP-1 transcription factor subunit)
Homo sapiens, HTRIdb

Content: experimentally verified transcription factor binding to human genes, grouped by technique and paper

Chromatin Immunoprecipitation, PMID 17510411 (1):
DNAJB4
